# Glutathione episulfonium ion + H2O <=> S-(2-Hydroxyethyl)glutathione
KEGG reaction R07117

Equation:
Glutathione episulfonium ion + H2O <=> S-(2-Hydroxyethyl)glutathione

Compounds:
H2O (C00001, H2O)
Glutathione episulfonium ion (C14874, C12H20N3O6S)
S-(2-Hydroxyethyl)glutathione (C14875, C12H21N3O7S)

Substrate-product pairs:
Glutathione episulfonium ion / S-(2-Hydroxyethyl)glutathione (RC01772)

Pathways:
Metabolism of xenobiotics by cytochrome P450 (map00980)

Comment:
hydration
